Glutamate receptor, ionotrophic, AMPA 4 (gene GRIA4, UniProt A0JN75, BMDBP02560)

Organism: Bos taurus
Type: enzyme
General function: Involved in ion channel activity

Associated metabolites:
D-Glutamic acid